ETV4 (Homo sapiens): relations recorded in Comparative Toxicogenomics Database
Pathway Commons computed the links between genes from records about chemicals. Many just mean that two genes share a chemical or a treatment in the cited papers.

ETV4 controls expression of MMP1.
ETV4 has its expression controlled by NOG [PMID 27188386]; TGFB1 [PMID 30165855].
ETV4 is affected by 17beta-estradiol [PMID 19484750, 21185374, 30165855, 31614463]; 2-palmitoylglycerol [PMID 37199045]; 3-Nitrobenzanthrone [PMID 34036453]; Arsenic Trioxide [PMID 20458559]; BKM120 [PMID 36139627]; Copper [PMID 20971185]; Lactic Acid [PMID 30851411]; Resveratrol [PMID 22252971, 25448084, 26667767]; Vanadium [PMID 19000753]; Zinc deficiency [PMID 18356318]; aflatoxin [PMID 34561900]; aflatoxin B1 [PMID 22100608, 30157460]; all-trans-retinoic acid [PMID 16604517, 33167477]; aristolochic acid A [PMID 33212167]; avobenzone [PMID 31016361]; benzo[a]pyrene [PMID 20106945, 21632981, 32234424, 35870112]; benzoates [PMID 29472718]; bis(2-ethylhexyl) phthalate [PMID 31163220]; bisphenol A [PMID 25181051, 29275510, 30816183, 30903817, 31601247, 35598803]; bortezomib [PMID 20977926]; caffeine [PMID 35688186]; calcitriol [PMID 12040012]; cisplatin [PMID 16061661]; copper(II) sulfate [PMID 19549813]; crocidolite asbestos [PMID 25351596].
ETV4 is affected by dicrotophos [PMID 28302478]; dioxygen [PMID 26516004]; dorsomorphin [PMID 27188386]; doxorubicin [PMID 29803840, 30031762, 36227756]; entinostat [PMID 26272509, 27188386]; formaldehyde [PMID 27664576, 28937961]; gold molecular entity [PMID 34973136]; hydroquinone [PMID 31256213]; kahweol [PMID 30205135]; leflunomide [PMID 28988120]; lipopolysaccharide [PMID 26667767]; methotrexate [PMID 24449571]; methylmercury chloride [PMID 28001369]; mibolerone [PMID 8798622]; mono(2-ethylhexyl) phthalate [PMID 36695872]; orlistat [PMID 15870086]; perfluorononanoic acid [PMID 25812627]; perfluorooctanoic acid [PMID 25812627]; potassium chromate [PMID 22714537]; quercetin [PMID 21632981]; quinolin-8-ol [PMID 21632981]; quinomethionate [PMID 15387888]; sodium arsenite [PMID 25879800]; sotorasib [PMID 36139627]; sulforaphane [PMID 31838189].
ETV4 is affected by sunitinib [PMID 31533062]; thapsigargin [PMID 22378314]; trametinib [PMID 36139627]; tunicamycin [PMID 22378314, 29453283]; zoledronic acid [PMID 24714768].